SynGO synapse annotation of Gria2
Organism: Rattus norvegicus
Type: Gene Ontology causal activity model
Rationale: GluR2 measured with measured with western blot in presynaptic synaptosome fractions. 8/9/2017 Pim - Experiments involve quantification of plasma membrane/surface levels of receptors via biotinylation assay. - Based on the known transmembrane topology of the protein, the "integral component of ... membrane" term was chosen.. Experimental description: Slices 400 lm thick were prepared from cortex and hippocampi of adult Wistar rats

Annotated activities:
1. activity of Gria2 [cell fractionation, immunodetection assay, qualitative western immunoblotting: PMID 16903873]
   occurs in: presynaptic membrane (part of cerebral cortex) [PMID 16903873]

Gene products: Gria2